Caption: Schematic diagram of metabolic pathways and 13C labeling patterns related to reverse flux through pyruvate kinase in skeletal muscle after [U-13C3]lactate administration. The direct conversion of [U-13C3]lactate to [U-13C3]pyruvate followed by reverse flux through pyruvate kinase results exclusively in [1,2,3-13C3]- and [4,5,6-13C3]glucose units in muscle glycogen without other labeling patterns. If phosphoenolpyruvate (PEP) formation from pyruvate occurs through a bypass (pyruvate → oxaloacetate → PEP) as seen in liver (, A and B), various glucose isotopomers including both [1,2,3-13C3]- and [4,5,6-13C3]glucose plus other distinctive labeling patterns such as [1,2-13C2]glucose, etc. would be observed due to rearrangements of 13C in the TCA cycle and pyruvate cycling. The glutamate analysis of the tissue showed only [4,5-13C2]-, [1,2-13C2]-, and excess [3-13C1]glutamate isotopomers. This informs that [U-13C3]pyruvate incorporated into the TCA cycle only through pyruvate dehydrogenase but not through the pyruvate carboxylase pathway. PDH, pyruvate dehydrogenase; PK, pyruvate kinase; PC, pyruvate carboxylase; PEPCK, phosphoenolpyruvate carboxykinase; OAA, oxaloacetate; G3P, glyceraldehyde 3-phosphate; DHAP, dihydroxyacetone phosphate; a-kG, alpha-ketoglutarate. Open circle, 12C; filled circle, 13C.
Paper: Evidence for reverse flux through pyruvate kinase in skeletal muscle. Eunsook S. Jin, et al. Am J Physiol Endocrinol Metab. 2009 Apr;296(4):E748-E757. PMC2670631, F4
Pathway figure: Metabolic pathways and 13C labeling patterns related to reverse flux through pyruvate kinase in skeletal muscle after [U-13C3]lactate administration
